# FOXM1 (forkhead box M1)

Organism: Homo sapiens
Source: TRRUST v2
Content: regulatory links found by sentence-based text mining and checked by hand

Activated targets (7):
- BTG2 (BTG anti-proliferation factor 2): PMID 19615363
- CDC25B (cell division cycle 25B): PMID 19276163
- AR (androgen receptor): PMID 24583551
- CCNB1 (cyclin B1): PMID 19276163
- SFTPB (surfactant protein B): PMID 12161428
- MYC (MYC proto-oncogene, bHLH transcription factor): PMID 23804320
- CDC6 (cell division cycle 6): PMID 24583551

Repressed targets (2):
- FGB (fibrinogen beta chain): PMID 15737987
- CDKN2A (cyclin dependent kinase inhibitor 2A): PMID 22461910

Targets, direction not stated (8):
- APOE (apolipoprotein E): PMID 11229886
- BRIP1 (BRCA1 interacting DNA helicase 1): PMID 23108394
- CDC25A (cell division cycle 25A): PMID 23240008
- CDH1 (cadherin 1): PMID 21311221
- CYP3A4 (cytochrome P450 family 3 subfamily A member 4): PMID 15100175
- KRT15 (keratin 15): PMID 22761689
- VEGFA (vascular endothelial growth factor A): PMID 21860419
- VEGFB (vascular endothelial growth factor B): PMID 21860419
